Organism: Homo sapiens
Source: CORUM
Cell line: Sf9 cells
Purification: coimmunoprecipitation
Reference: PMID 25733868

Subunits (3):
- GNAI1 (G protein subunit alpha i1): Guanine nucleotide-binding protein G(i) subunit alpha-1
- GNB1 (G protein subunit beta 1): Guanine nucleotide-binding protein G(I)/G(S)/G(T) subunit beta-1
- GNG7 (G protein subunit gamma 7): Guanine nucleotide-binding protein G(I)/G(S)/G(O) subunit gamma-7

Complex: Heterotrimeric G protein complex (GNAI1, GNB1, GNG7)
Synonyms: GNAI1-GNB1-GNG7 complex; G protein alpha-beta-gamma trimer; G-protein alphai1-beta1-gamma7 complex
Functions: heterotrimeric G-protein complex; signal transduction; regulation of G protein-coupled receptor signaling pathway
